UBE3A
Organism: Homo sapiens
Modification: polyubiquitination
Protein name: Ubiquitin-protein ligase E3A

Substrates and sites (the sources may list a subunit or partner of the modifying enzyme):
1. PSMD4: Lys74 [SIGNOR; PMID 19240029]; Lys122 [SIGNOR; PMID 19240029]; Lys126 [SIGNOR; PMID 19240029]; Lys135 [SIGNOR; PMID 19240029]; Lys262 [SIGNOR; PMID 19240029]; Lys365 [SIGNOR; PMID 19240029]